Pathway: selenocysteinyl-tRNA(Sec) biosynthesis
Organism: Orientia tsutsugamushi (strain Boryong) (Rickettsia tsutsugamushi)

Class: Aminoacyl-tRNA biosynthesis

Sub-pathway: L-seryl-tRNA(Sec) from L-serine and tRNA(Sec)
Step 1 of 1: Serine--tRNA ligase, gene serS (OTBS_1037), UniProt A5CDU5, EC 6.1.1.11
  tRNA(Ser) + L-serine + ATP = L-seryl-tRNA(Ser) + AMP + diphosphate + H(+) [RHEA:12292]
  tRNA(Sec) + L-serine + ATP = L-seryl-tRNA(Sec) + AMP + diphosphate + H(+) [RHEA:42580]
  Location: Cytoplasm
  Function: Catalyzes the attachment of serine to tRNA(Ser). Is also able to aminoacylate tRNA(Sec) with serine, to form the misacylated tRNA L-seryl-tRNA(Sec), which will be further converted into selenocysteinyl-tRNA(Sec).
  Evidence for the pathway: by sequence model
